MNXR175672: purine imidazole-ring cyclase

Reaction: DNA-Adenines (MNXM511574) + H2O (WATER) = a 4,6-diamino-5-formamidopyrimidine in DNA (MNXM731686)
Mass and charge balanced.
EC numbers: 4.3.2.4 (purine imidazole-ring cyclase)

The same reaction in each source database:
- ModelSEED rxn20635 (purine imidazole-ring cyclase; DNA-4,6-diamino-5-formamidopyrimidine 8-C,9-N-lyase (cyclizing; DNA-4,6-diamino-5-formamidopyrimidine 8-C,9-N-lyase (cyclizing); DNA-4,6-diamino-5-formamidopyrimidine C8-N9-lyase (cyclizing, DNA-adenine-forming); DNA-adenine-forming); PURINE-IMIDAZOLE-RING-CYCLASE-RXN.c): DNA-46-Diamino-5-Formamidopyrimidine = H2O + H+ + DNA-Adenines
